Enzymes (part 16 of 31)
KEGG BRITE hierarchy ko01000

[2. Transferases]
      K20568 kacL; neamine transaminase / 2'-deamino-2'-hydroxyneamine transaminase [EC:2.6.1.93 2.6.1.94]
    2.6.1.95 neomycin C transaminase
      K20567 neoN; neamine transaminase / neomycin C transaminase [EC:2.6.1.93 2.6.1.95]
    2.6.1.96 4-aminobutyrate---pyruvate transaminase
      K16871 POP2; 4-aminobutyrate---pyruvate transaminase [EC:2.6.1.96]
    2.6.1.97 archaeosine synthase
      K07557 tgtA2, arcS; archaeosine synthase alpha-subunit [EC:2.6.1.97 2.6.1.-]
    2.6.1.98 UDP-2-acetamido-2-deoxy-ribo-hexuluronate aminotransferase
      K13017 wbpE, wlbC; UDP-2-acetamido-2-deoxy-ribo-hexuluronate aminotransferase [EC:2.6.1.98]
    2.6.1.99 L-tryptophan---pyruvate aminotransferase
      K16903 TAA1; L-tryptophan---pyruvate aminotransferase [EC:2.6.1.99]
    2.6.1.100 L-glutamine:2-deoxy-scyllo-inosose aminotransferase
      K13547 btrR, neoB, kanB; L-glutamine:2-deoxy-scyllo-inosose/3-amino-2,3-dideoxy-scyllo-inosose aminotransferase [EC:2.6.1.100 2.6.1.101]
    2.6.1.101 L-glutamine:3-amino-2,3-dideoxy-scyllo-inosose aminotransferase
      K13547 btrR, neoB, kanB; L-glutamine:2-deoxy-scyllo-inosose/3-amino-2,3-dideoxy-scyllo-inosose aminotransferase [EC:2.6.1.100 2.6.1.101]
    2.6.1.102 GDP-perosamine synthase
      K13010 per, rfbE; perosamine synthetase [EC:2.6.1.102]
    2.6.1.103 (S)-3,5-dihydroxyphenylglycine transaminase
      K16423 hpgT, nocG; (S)-3,5-dihydroxyphenylglycine transaminase [EC:2.6.1.103]
    2.6.1.104 3-dehydro-glucose-6-phosphate---glutamate transaminase
      K18653 ntdA; 3-dehydro-glucose-6-phosphate---glutamate transaminase [EC:2.6.1.104]
    2.6.1.105 lysine---8-amino-7-oxononanoate transaminase
      K19563 bioA, bioK; lysine---8-amino-7-oxononanoate aminotransferase [EC:2.6.1.105]
    2.6.1.106 dTDP-3-amino-3,4,6-trideoxy-alpha-D-glucose transaminase
      K13310 desV, eryCI; dTDP-3-amino-3,4,6-trideoxy-alpha-D-glucose transaminase [EC:2.6.1.106]
      K16436 evaB, megDII, angB, staI; dTDP-3-amino-2,3,6-trideoxy-4-keto-D-glucose/dTDP-3-amino-3,4,6-trideoxy-alpha-D-glucose/dTDP-2,6-dideoxy-D-kanosamine transaminase [EC:2.6.1.- 2.6.1.106]
    2.6.1.107 beta-methylphenylalanine transaminase
    2.6.1.108 (5-formylfuran-3-yl)methyl phosphate transaminase
      K19793 mfnC; (5-formylfuran-3-yl)methyl phosphate transaminase [EC:2.6.1.108]
    2.6.1.109 8-amino-3,8-dideoxy-alpha-D-manno-octulosonate transaminase
      K19715 kdnA; 8-amino-3,8-dideoxy-alpha-D-manno-octulosonate transaminase [EC:2.6.1.109]
    2.6.1.110 dTDP-4-dehydro-2,3,6-trideoxy-D-glucose 4-aminotransferase
      K13329 spnR; dTDP-4-dehydro-2,3,6-trideoxy-D-glucose 4-aminotransferase [EC:2.6.1.110]
    2.6.1.111 3-aminobutanoyl-CoA transaminase
      K21585 kat; 3-aminobutanoyl-CoA transaminase [EC:2.6.1.111]
    2.6.1.112 (S)-ureidoglycine---glyoxylate transaminase
      K00839 pucG; (S)-ureidoglycine---glyoxylate transaminase [EC:2.6.1.112]
    2.6.1.113 putrescine---pyruvate transaminase
      K12256 spuC; putrescine---pyruvate transaminase [EC:2.6.1.113]
    2.6.1.114 8-demethyl-8-aminoriboflavin-5'-phosphate synthase
      K22598 rosB; 8-demethyl-8-aminoriboflavin-5'-phosphate synthase [EC:2.6.1.114]
    2.6.1.115 5-hydroxydodecatetraenal 1-aminotransferase
      K23397 cpkG; 5-hydroxydodecatetraenal 1-aminotransferase [EC:2.6.1.115]
    2.6.1.116 6-aminohexanoate aminotransferase
    2.6.1.117 L-glutamine---4-(methylsulfanyl)-2-oxobutanoate aminotransferase
      K08969 mtnE, mtnV; L-glutamine---4-(methylsulfanyl)-2-oxobutanoate aminotransferase [EC:2.6.1.117]
      K23977 GTK; L-glutamine---4-(methylsulfanyl)-2-oxobutanoate aminotransferase [EC:2.6.1.117]
    2.6.1.118 [amino-group carrier protein]-gamma-(L-lysyl)-L-glutamate aminotransferase
      K05830 lysJ, argD; [amino-group carrier protein]-gamma-(L-lysyl/L-ornithyl)-L-glutamate aminotransferase [EC:2.6.1.118 2.6.1.124]
    2.6.1.119 vanillin aminotransferase
      K24276 VAMT; vanillin aminotransferase [EC:2.6.1.119]
    2.6.1.120 beta-alanine---2-oxoglutarate transaminase
      K25571 pydD; beta-alanine---2-oxoglutarate transaminase [EC:2.6.1.120]
    2.6.1.121 8-amino-7-oxononanoate carboxylating dehydrogenase
      K25570 bioU; 8-amino-7-oxononanoate carboxylating dehydrogenase [EC:2.6.1.121]
    2.6.1.122 UDP-N-acetyl-3-dehydro-alpha-D-glucosamine 3-aminotranferase
      K20084 gnnB; UDP-N-acetyl-3-dehydro-alpha-D-glucosamine 3-aminotranferase [EC:2.6.1.122]
    2.6.1.123 4-amino-4-deoxychorismate synthase (2-amino-4-deoxychorismate-forming)
      K25575 pabA; 4-amino-4-deoxychorismate synthase (2-amino-4-deoxychorismate-forming) component II [EC:2.6.1.123]
      K25578 pabB; 4-amino-4-deoxychorismate synthase (2-amino-4-deoxychorismate-forming) component I [EC:2.6.1.123]
    2.6.1.124 [amino-group carrier protein]-gamma-(L-ornithyl)-L-glutamate aminotransferase
      K05830 lysJ, argD; [amino-group carrier protein]-gamma-(L-lysyl/L-ornithyl)-L-glutamate aminotransferase [EC:2.6.1.118 2.6.1.124]
    2.6.1.125 L-arginine:2-oxoglutarate transaminase
      K27543 argM; L-arginine:2-oxoglutarate/L-aspartate:5-guanidino-3-methyl-2-oxopentanoate transaminase [EC:2.6.1.125 2.6.1.126]
    2.6.1.126 L-aspartate:5-guanidino-3-methyl-2-oxopentanoate transaminase
      K27543 argM; L-arginine:2-oxoglutarate/L-aspartate:5-guanidino-3-methyl-2-oxopentanoate transaminase [EC:2.6.1.125 2.6.1.126]
    2.6.1.127 spermidine---8-amino-7-oxononanoate transaminase
      K19562 BIO3-BIO1; bifunctional dethiobiotin synthetase / spermidine---8-amino-7-oxononanoate transaminase [EC:6.3.3.3 2.6.1.127]
  2.6.3 Oximinotransferases
    2.6.3.1 oximinotransferase
  2.6.99 Transferring other nitrogenous groups
    2.6.99.1 dATP(dGTP)---DNA purinetransferase
    2.6.99.2 pyridoxine 5'-phosphate synthase
      K03474 pdxJ; pyridoxine 5-phosphate synthase [EC:2.6.99.2]
    2.6.99.3 O-ureido-L-serine synthase
      K19725 dcsD; O-ureido-L-serine/cysteine synthase [EC:2.6.99.3 2.5.1.47]
2.7 Transferring phosphorus-containing groups
  2.7.1 Phosphotransferases with an alcohol group as acceptor
    2.7.1.1 hexokinase
      K00844 HK; hexokinase [EC:2.7.1.1]
    2.7.1.2 glucokinase
      K00845 glk; glucokinase [EC:2.7.1.2]
      K12407 GCK; glucokinase [EC:2.7.1.2]
      K25026 glk; glucokinase [EC:2.7.1.2]
    2.7.1.3 ketohexokinase
      K00846 KHK; ketohexokinase [EC:2.7.1.3]
      K27475 khk; ketohexokinase [EC:2.7.1.3]
    2.7.1.4 fructokinase
      K00847 E2.7.1.4, scrK; fructokinase [EC:2.7.1.4]
    2.7.1.5 rhamnulokinase
      K00848 rhaB; rhamnulokinase [EC:2.7.1.5]
    2.7.1.6 galactokinase
      K00849 galK, GALK1; galactokinase [EC:2.7.1.6]
    2.7.1.7 mannokinase
    2.7.1.8 glucosamine kinase
      K18676 gspK; glucosamine kinase [EC:2.7.1.8]
    2.7.1.10 phosphoglucokinase
    2.7.1.11 6-phosphofructokinase
      K00850 pfkA, PFK; 6-phosphofructokinase 1 [EC:2.7.1.11]
      K16370 pfkB; 6-phosphofructokinase 2 [EC:2.7.1.11]
      K21071 pfk, pfp; ATP-dependent phosphofructokinase / diphosphate-dependent phosphofructokinase [EC:2.7.1.11 2.7.1.90]
      K24182 PFK9; 6-phosphofructokinase [EC:2.7.1.11]
    2.7.1.12 gluconokinase
      K00851 idnK, gntK; gluconokinase [EC:2.7.1.12]
      K25031 gntK; gluconokinase [EC:2.7.1.12]
    2.7.1.13 dehydrogluconokinase
      K11441 kguK; dehydrogluconokinase [EC:2.7.1.13]
    2.7.1.14 sedoheptulokinase
      K11214 SHPK; sedoheptulokinase [EC:2.7.1.14]
    2.7.1.15 ribokinase
      K00852 rbsK, RBKS; ribokinase [EC:2.7.1.15]
    2.7.1.16 ribulokinase
      K00853 araB; L-ribulokinase [EC:2.7.1.16]
      K24707 E2.7.1.16; ribulokinase [EC:2.7.1.16]
    2.7.1.17 xylulokinase
      K00854 xylB, XYLB; xylulokinase [EC:2.7.1.17]
    2.7.1.18 phosphoribokinase
    2.7.1.19 phosphoribulokinase
      K00855 PRK, prk; phosphoribulokinase [EC:2.7.1.19]
      K28462 prkA_B; phosphoribulokinase [EC:2.7.1.19]
    2.7.1.20 adenosine kinase
      K00856 ADK, adoK; adenosine kinase [EC:2.7.1.20]
    2.7.1.21 thymidine kinase
      K00857 tdk, TK; thymidine kinase [EC:2.7.1.21]
    2.7.1.22 ribosylnicotinamide kinase
      K06211 nadR; HTH-type transcriptional regulator, transcriptional repressor of NAD biosynthesis genes [EC:2.7.7.1 2.7.1.22]
      K10524 NRK1_2; nicotinamide/nicotinate riboside kinase [EC:2.7.1.22 2.7.1.173]
    2.7.1.23 NAD+ kinase
      K00858 ppnK, NADK; NAD+ kinase [EC:2.7.1.23]
    2.7.1.24 dephospho-CoA kinase
      K00859 coaE; dephospho-CoA kinase [EC:2.7.1.24]
      K02318 COASY; phosphopantetheine adenylyltransferase / dephospho-CoA kinase [EC:2.7.7.3 2.7.1.24]
    2.7.1.25 adenylyl-sulfate kinase
      K00860 cysC; adenylylsulfate kinase [EC:2.7.1.25]
      K00955 cysNC; bifunctional enzyme CysN/CysC [EC:2.7.7.4 2.7.1.25]
      K13811 PAPSS; 3'-phosphoadenosine 5'-phosphosulfate synthase [EC:2.7.7.4 2.7.1.25]
    2.7.1.26 riboflavin kinase
      K00861 RFK, FMN1; riboflavin kinase [EC:2.7.1.26]
      K11753 ribF; riboflavin kinase / FMN adenylyltransferase [EC:2.7.1.26 2.7.7.2]
      K20884 FHY; riboflavin kinase / FMN hydrolase [EC:2.7.1.26 3.1.3.102]
    2.7.1.27 erythritol kinase (D-erythritol 4-phosphate-forming)
    2.7.1.28 triokinase
      K00863 DAK, TKFC; triose/dihydroxyacetone kinase / FAD-AMP lyase (cyclizing) [EC:2.7.1.28 2.7.1.29 4.6.1.15]
    2.7.1.29 glycerone kinase
      K00863 DAK, TKFC; triose/dihydroxyacetone kinase / FAD-AMP lyase (cyclizing) [EC:2.7.1.28 2.7.1.29 4.6.1.15]
      K28825 dhaK; glycerone kinase [EC:2.7.1.29]
    2.7.1.30 glycerol kinase
      K00864 glpK, GK; glycerol kinase [EC:2.7.1.30]
      K19583 GK5; putative glycerol kinase 5 [EC:2.7.1.30]
    2.7.1.31 glycerate 3-kinase
      K15918 GLYK; D-glycerate 3-kinase [EC:2.7.1.31]
    2.7.1.32 choline kinase
      K00866 CKI1; choline kinase [EC:2.7.1.32]
      K14156 CHK; choline/ethanolamine kinase [EC:2.7.1.32 2.7.1.82]
      K25657 licA; choline kinase [EC:2.7.1.32]
    2.7.1.33 pantothenate kinase
      K00867 coaA; type I pantothenate kinase [EC:2.7.1.33]
      K01947 birA-coaX; biotin---[acetyl-CoA-carboxylase] ligase / type III pantothenate kinase [EC:6.3.4.15 2.7.1.33]
      K03525 coaX; type III pantothenate kinase [EC:2.7.1.33]
      K09680 PANK1_2_3, CAB1, coaW; type II pantothenate kinase [EC:2.7.1.33]
    2.7.1.34 pantetheine kinase
    2.7.1.35 pyridoxal kinase
      K00868 pdxK, pdxY; pyridoxine kinase [EC:2.7.1.35]
    2.7.1.36 mevalonate kinase
      K00869 MVK, mvaK1; mevalonate kinase [EC:2.7.1.36]
    2.7.1.39 homoserine kinase
      K00872 thrB; homoserine kinase [EC:2.7.1.39]
      K02203 thrH; phosphoserine / homoserine phosphotransferase [EC:3.1.3.3 2.7.1.39]
      K02204 thrB2; homoserine kinase type II [EC:2.7.1.39]
    2.7.1.40 pyruvate kinase
      K00873 PK, pyk; pyruvate kinase [EC:2.7.1.40]
      K12406 PKLR; pyruvate kinase isozymes R/L [EC:2.7.1.40]
    2.7.1.41 glucose-1-phosphate phosphodismutase
    2.7.1.42 riboflavin phosphotransferase
    2.7.1.43 glucuronokinase
      K16190 GLCAK; glucuronokinase [EC:2.7.1.43]
    2.7.1.44 galacturonokinase
      K18677 GALAK; galacturonokinase [EC:2.7.1.44]
    2.7.1.45 2-dehydro-3-deoxygluconokinase
      K00874 kdgK; 2-dehydro-3-deoxygluconokinase [EC:2.7.1.45]
    2.7.1.46 L-arabinokinase
      K12446 E2.7.1.46; L-arabinokinase [EC:2.7.1.46]
    2.7.1.47 D-ribulokinase
      K00875 rbtK, FGGY; D-ribulokinase [EC:2.7.1.47]
      K22935 XK1, psk; D-ribulokinase [EC:2.7.1.47]
    2.7.1.48 uridine/cytidine kinase
      K00876 udk, UCK; uridine kinase [EC:2.7.1.48]
    2.7.1.49 hydroxymethylpyrimidine kinase
      K00877 THI20; hydroxymethylpyrimidine/phosphomethylpyrimidine kinase / thiaminase [EC:2.7.1.49 2.7.4.7 3.5.99.2]
      K00941 thiD; hydroxymethylpyrimidine/phosphomethylpyrimidine kinase [EC:2.7.1.49 2.7.4.7]
      K14153 thiDE; hydroxymethylpyrimidine kinase / phosphomethylpyrimidine kinase / thiamine-phosphate diphosphorylase [EC:2.7.1.49 2.7.4.7 2.5.1.3]
      K21219 thiDN; hydroxymethylpyrimidine kinase / phosphomethylpyrimidine kinase / thiamine-phosphate diphosphorylase [EC:2.7.1.49 2.7.4.7 2.5.1.3]
    2.7.1.50 hydroxyethylthiazole kinase
      K00878 thiM; hydroxyethylthiazole kinase [EC:2.7.1.50]
      K14154 THI6; thiamine-phosphate diphosphorylase / hydroxyethylthiazole kinase [EC:2.5.1.3 2.7.1.50]
    2.7.1.51 L-fuculokinase
      K00879 fucK; L-fuculokinase [EC:2.7.1.51]
    2.7.1.52 fucokinase
      K05305 FUK; fucokinase [EC:2.7.1.52]
      K25314 FKGP, fkp; fucokinase / fucose-1-phosphate guanylyltransferase [EC:2.7.1.52 2.7.7.30]
      K25315 AFKP80; arabinokinase / fucokinase / arabinose-1-phosphate guanylyltransferase / fucose-1-phosphate guanylyltransferase [EC:2.7.1.- 2.7.7.- 2.7.1.52 2.7.7.30]
    2.7.1.53 L-xylulokinase
      K00880 lyxK; L-xylulokinase [EC:2.7.1.53]
    2.7.1.54 D-arabinokinase
    2.7.1.55 allose kinase
      K00881 alsK; allose kinase [EC:2.7.1.55]
    2.7.1.56 1-phosphofructokinase
      K00882 fruK; 1-phosphofructokinase [EC:2.7.1.56]
    2.7.1.58 2-dehydro-3-deoxygalactonokinase
      K00883 dgoK; 2-dehydro-3-deoxygalactonokinase [EC:2.7.1.58]
      K28886 kdgK1_2; 2-dehydro-3-deoxyglucono/galactono-kinase [EC:2.7.1.178 2.7.1.58]
    2.7.1.59 N-acetylglucosamine kinase
      K00884 NAGK; N-acetylglucosamine kinase [EC:2.7.1.59]
      K28207 nagK; N-acetylglucosamine kinase [EC:2.7.1.59]
      K28208 murK; N-acetylmuramate/N-acetylglucosamine kinase [EC:2.7.1.- 2.7.1.59]
    2.7.1.60 N-acylmannosamine kinase
      K00885 nanK; N-acylmannosamine kinase [EC:2.7.1.60]
      K12409 GNE; bifunctional UDP-N-acetylglucosamine 2-epimerase / N-acetylmannosamine kinase [EC:3.2.1.183 2.7.1.60]
      K13967 nanEK; N-acetylmannosamine-6-phosphate 2-epimerase / N-acetylmannosamine kinase [EC:5.1.3.9 2.7.1.60]
    2.7.1.61 acyl-phosphate---hexose phosphotransferase
    2.7.1.62 phosphoramidate---hexose phosphotransferase
    2.7.1.63 polyphosphate---glucose phosphotransferase
      K00886 ppgK; polyphosphate glucokinase [EC:2.7.1.63]
    2.7.1.64 inositol 3-kinase
      K19517 MIK; 1D-myo-inositol 3-kinase [EC:2.7.1.64]
    2.7.1.65 scyllo-inosamine 4-kinase
      K04339 stsE; scyllo-inosamine 4-kinase [EC:2.7.1.65]
    2.7.1.66 undecaprenol kinase
      K00887 dgkA; undecaprenol kinase [EC:2.7.1.66]
    2.7.1.67 1-phosphatidylinositol 4-kinase
      K00888 PI4KA; phosphatidylinositol 4-kinase A [EC:2.7.1.67]
      K13711 PI4K2; phosphatidylinositol 4-kinase type 2 [EC:2.7.1.67]
      K19801 PI4KB; phosphatidylinositol 4-kinase B [EC:2.7.1.67]
    2.7.1.68 1-phosphatidylinositol-4-phosphate 5-kinase
      K00889 PIP5K; 1-phosphatidylinositol-4-phosphate 5-kinase [EC:2.7.1.68]
      K13712 PIP5KL1; phosphatidylinositol-4-phosphate 5-kinase-like protein 1 [EC:2.7.1.68]
    2.7.1.71 shikimate kinase
      K00891 aroK, aroL; shikimate kinase [EC:2.7.1.71]
      K13829 aroKB; shikimate kinase / 3-dehydroquinate synthase [EC:2.7.1.71 4.2.3.4]
      K13830 ARO1; pentafunctional AROM polypeptide [EC:4.2.3.4 4.2.1.10 1.1.1.25 2.7.1.71 2.5.1.19]
    2.7.1.72 streptomycin 6-kinase
      K04343 strB; streptomycin 6-kinase [EC:2.7.1.72]
      K12570 aphD, strA; streptomycin 6-kinase [EC:2.7.1.72]
    2.7.1.73 inosine kinase
      K00892 gsk; inosine kinase [EC:2.7.1.73]
      K22026 K22026; nucleoside kinase [EC:2.7.1.73 2.7.1.213 2.7.1.-]
    2.7.1.74 deoxycytidine kinase
      K00893 DCK; deoxycitidine/deoxyadenosine/deoxyguanosine kinase [EC:2.7.1.74 2.7.1.76 2.7.1.113]
      K15519 dck; deoxyadenosine/deoxycytidine kinase [EC:2.7.1.76 2.7.1.74]
    2.7.1.76 2'-deoxyadenosine kinase
      K00893 DCK; deoxycitidine/deoxyadenosine/deoxyguanosine kinase [EC:2.7.1.74 2.7.1.76 2.7.1.113]
      K10353 E2.7.1.76, dak; deoxyadenosine kinase [EC:2.7.1.76]
      K15519 dck; deoxyadenosine/deoxycytidine kinase [EC:2.7.1.76 2.7.1.74]
    2.7.1.77 nucleoside phosphotransferase
    2.7.1.78 polynucleotide 5'-hydroxyl-kinase
      K08073 PNKP; bifunctional polynucleotide phosphatase/kinase [EC:3.1.3.32 2.7.1.78]
      K14399 CLP1, HERB; polyribonucleotide 5'-hydroxyl-kinase [EC:2.7.1.78]
      K26036 pseT; Straboviridae polynucleotide kinase [EC:2.7.1.78 3.1.3.34]
      K26449 PNK/PNL; Alphabaculovirus putative polynucleotide kinase / polynucleotide phosphatase / RNA ligase [EC:2.7.1.78 3.1.3.32 6.5.1.3]
    2.7.1.79 diphosphate---glycerol phosphotransferase
    2.7.1.80 diphosphate---serine phosphotransferase
    2.7.1.81 hydroxylysine kinase
      K18201 AGPHD1; hydroxylysine kinase [EC:2.7.1.81]
    2.7.1.82 ethanolamine kinase
      K00894 ETNK, EKI; ethanolamine kinase [EC:2.7.1.82]
      K14156 CHK; choline/ethanolamine kinase [EC:2.7.1.32 2.7.1.82]
    2.7.1.83 pseudouridine kinase
      K16328 psuK; pseudouridine kinase [EC:2.7.1.83]
      K16330 K16330; pseudouridylate synthase / pseudouridine kinase [EC:4.2.1.70 2.7.1.83]
    2.7.1.84 alkylglycerone kinase
    2.7.1.85 beta-glucoside kinase
      K18673 bglK; beta-glucoside kinase [EC:2.7.1.85]
    2.7.1.86 NADH kinase
      K19386 POS5; NADH kinase [EC:2.7.1.86]
    2.7.1.87 streptomycin 3''-kinase
      K10673 strA; streptomycin 3"-kinase [EC:2.7.1.87]
    2.7.1.88 dihydrostreptomycin-6-phosphate 3'alpha-kinase
    2.7.1.89 thiamine kinase
      K07251 thiK; thiamine kinase [EC:2.7.1.89]
    2.7.1.90 diphosphate---fructose-6-phosphate 1-phosphotransferase
      K00895 pfp, PFP; diphosphate-dependent phosphofructokinase [EC:2.7.1.90]
      K21071 pfk, pfp; ATP-dependent phosphofructokinase / diphosphate-dependent phosphofructokinase [EC:2.7.1.11 2.7.1.90]
    2.7.1.91 sphingosine kinase
      K04718 SPHK; sphingosine kinase [EC:2.7.1.91]
    2.7.1.92 5-dehydro-2-deoxygluconokinase
      K03338 iolC; 5-dehydro-2-deoxygluconokinase [EC:2.7.1.92]
    2.7.1.93 alkylglycerol kinase
    2.7.1.94 acylglycerol kinase
      K09881 AGK; acylglycerol kinase [EC:2.7.1.94]
    2.7.1.95 kanamycin kinase
      K00897 aphA; kanamycin kinase [EC:2.7.1.95]
      K19272 aph3-I; aminoglycoside 3'-phosphotransferase I [EC:2.7.1.95]
      K19274 aph3-VI; aminoglycoside 3'-phosphotransferase VI [EC:2.7.1.95]
      K19299 aph3-III; aminoglycoside 3'-phosphotransferase III [EC:2.7.1.95]
      K19300 aph3-II; aminoglycoside 3'-phosphotransferase II [EC:2.7.1.95]
      K19315 aph3-XV; aminoglycoside 3'-phosphotransferase XV [EC:2.7.1.95]
      K19543 aph3-VII; aminoglycoside 3'-phosphotransferase [EC:2.7.1.95]
    2.7.1.100 S-methyl-5-thioribose kinase
      K00899 mtnK; 5-methylthioribose kinase [EC:2.7.1.100]
    2.7.1.101 tagatose kinase
      K21621 fk; tagatose kinase [EC:2.7.1.101]
    2.7.1.102 hamamelose kinase
    2.7.1.103 viomycin kinase
    2.7.1.105 6-phosphofructo-2-kinase
      K00900 E2.7.1.105, PFK; 6-phosphofructo-2-kinase [EC:2.7.1.105]
      K01103 PFKFB3; 6-phosphofructo-2-kinase / fructose-2,6-biphosphatase 3 [EC:2.7.1.105 3.1.3.46]
      K19028 PFKFB1; 6-phosphofructo-2-kinase / fructose-2,6-biphosphatase 1 [EC:2.7.1.105 3.1.3.46]
      K19029 PFKFB2; 6-phosphofructo-2-kinase / fructose-2,6-biphosphatase 2 [EC:2.7.1.105 3.1.3.46]
      K19030 PFKFB4; 6-phosphofructo-2-kinase / fructose-2,6-biphosphatase 4 [EC:2.7.1.105 3.1.3.46]
    2.7.1.106 glucose-1,6-bisphosphate synthase
      K11809 PGM2L1; glucose-1,6-bisphosphate synthase [EC:2.7.1.106]
    2.7.1.107 diacylglycerol kinase (ATP)
      K00901 dgkA, DGK; diacylglycerol kinase (ATP) [EC:2.7.1.107]
      K07029 dagK; diacylglycerol kinase (ATP) [EC:2.7.1.107]
    2.7.1.108 dolichol kinase
      K00902 DOLK; dolichol kinase [EC:2.7.1.108]
    2.7.1.113 deoxyguanosine kinase
      K00893 DCK; deoxycitidine/deoxyadenosine/deoxyguanosine kinase [EC:2.7.1.74 2.7.1.76 2.7.1.113]
      K00904 DGUOK; deoxyguanosine kinase [EC:2.7.1.113]
      K15518 dgk; deoxyguanosine kinase [EC:2.7.1.113]
      K25641 dgk2; deoxyguanosine kinase [EC:2.7.1.113]
    2.7.1.114 AMP---thymidine kinase
    2.7.1.118 ADP---thymidine kinase
    2.7.1.119 hygromycin-B 7''-O-kinase
      K17880 hyg; hygromycin-B 7''-O-kinase [EC:2.7.1.119]
    2.7.1.121 phosphoenolpyruvate---glycerone phosphotransferase
      K05878 dhaK; phosphoenolpyruvate---glycerone phosphotransferase subunit DhaK [EC:2.7.1.121]
      K05879 dhaL; phosphoenolpyruvate---glycerone phosphotransferase subunit DhaL [EC:2.7.1.121]
      K05881 dhaM; phosphoenolpyruvate---glycerone phosphotransferase subunit DhaM [EC:2.7.1.121]
    2.7.1.122 xylitol kinase
    2.7.1.127 inositol-trisphosphate 3-kinase
      K00911 ITPK; 1D-myo-inositol-triphosphate 3-kinase [EC:2.7.1.127]
    2.7.1.130 tetraacyldisaccharide 4'-kinase
      K00912 lpxK; tetraacyldisaccharide 4'-kinase [EC:2.7.1.130]
    2.7.1.134 inositol-tetrakisphosphate 1-kinase
      K00913 ITPK1; inositol-1,3,4-trisphosphate 5/6-kinase / inositol-tetrakisphosphate 1-kinase [EC:2.7.1.159 2.7.1.134]
    2.7.1.136 macrolide 2'-kinase
    2.7.1.137 phosphatidylinositol 3-kinase
      K00914 PIK3C3, VPS34; phosphatidylinositol 3-kinase [EC:2.7.1.137]
    2.7.1.138 ceramide kinase
      K04715 CERK; ceramide kinase [EC:2.7.1.138]
    2.7.1.140 inositol-tetrakisphosphate 5-kinase
      K00915 IPMK, IPK2; inositol-polyphosphate multikinase [EC:2.7.1.140 2.7.1.151]
    2.7.1.142 glycerol-3-phosphate---glucose phosphotransferase
    2.7.1.143 diphosphate-purine nucleoside kinase
    2.7.1.144 tagatose-6-phosphate kinase
      K00917 lacC; tagatose 6-phosphate kinase [EC:2.7.1.144]
    2.7.1.145 deoxynucleoside kinase
      K05961 dnk; deoxynucleoside kinase [EC:2.7.1.145]
    2.7.1.146 ADP-specific phosphofructokinase
      K00918 pfkC; ADP-dependent phosphofructokinase/glucokinase [EC:2.7.1.146 2.7.1.147]
    2.7.1.147 ADP-specific glucose/glucosamine kinase
      K00918 pfkC; ADP-dependent phosphofructokinase/glucokinase [EC:2.7.1.146 2.7.1.147]
      K08074 ADPGK; ADP-dependent glucokinase [EC:2.7.1.147]
    2.7.1.148 4-(cytidine 5'-diphospho)-2-C-methyl-D-erythritol kinase
      K00919 ispE; 4-diphosphocytidyl-2-C-methyl-D-erythritol kinase [EC:2.7.1.148]
    2.7.1.149 1-phosphatidylinositol-5-phosphate 4-kinase
      K00920 PIP4K2; 1-phosphatidylinositol-5-phosphate 4-kinase [EC:2.7.1.149]
    2.7.1.150 1-phosphatidylinositol-3-phosphate 5-kinase
      K00921 PIKFYVE, FAB1; 1-phosphatidylinositol-3-phosphate 5-kinase [EC:2.7.1.150]
    2.7.1.151 inositol-polyphosphate multikinase
      K00915 IPMK, IPK2; inositol-polyphosphate multikinase [EC:2.7.1.140 2.7.1.151]
    2.7.1.153 phosphatidylinositol-4,5-bisphosphate 3-kinase
      K00922 PIK3CA_B_D; phosphatidylinositol-4,5-bisphosphate 3-kinase catalytic subunit alpha/beta/delta [EC:2.7.1.153]
      K21289 PIK3CG; phosphatidylinositol-4,5-bisphosphate 3-kinase catalytic subunit gamma [EC:2.7.1.153]
    2.7.1.154 phosphatidylinositol-4-phosphate 3-kinase
      K00923 PIK3C2; phosphatidylinositol-4-phosphate 3-kinase [EC:2.7.1.154]
    2.7.1.156 adenosylcobinamide kinase
      K02231 cobP, cobU; adenosylcobinamide kinase / adenosylcobinamide-phosphate guanylyltransferase [EC:2.7.1.156 2.7.7.62]
    2.7.1.157 N-acetylgalactosamine kinase
      K18674 GALK2; N-acetylgalactosamine kinase [EC:2.7.1.157]
    2.7.1.158 inositol-pentakisphosphate 2-kinase
      K10572 IPPK; inositol-pentakisphosphate 2-kinase [EC:2.7.1.158]
      K19786 IPK1; inositol-pentakisphosphate 2-kinase [EC:2.7.1.158]
    2.7.1.159 inositol-1,3,4-trisphosphate 5/6-kinase
      K00913 ITPK1; inositol-1,3,4-trisphosphate 5/6-kinase / inositol-tetrakisphosphate 1-kinase [EC:2.7.1.159 2.7.1.134]
      K01765 ITPK4; inositol-1,3,4-trisphosphate 5/6-kinase [EC:2.7.1.159]
    2.7.1.160 2'-phosphotransferase
      K10669 TRPT1, TPT1; 2'-phosphotransferase [EC:2.7.1.160]
    2.7.1.161 CTP-dependent riboflavin kinase
      K07732 rfk; riboflavin kinase, archaea type [EC:2.7.1.161]
    2.7.1.162 N-acetylhexosamine 1-kinase
      K13059 nahK, lnpB; N-acetylhexosamine 1-kinase [EC:2.7.1.162]
    2.7.1.163 hygromycin B 4-O-kinase
      K18817 hph; hygromycin-B 4-O-kinase [EC:2.7.1.163]
    2.7.1.164 O-phosphoseryl-tRNASec kinase
      K10837 PSTK; O-phosphoseryl-tRNA(Sec) kinase [EC:2.7.1.164]
    2.7.1.165 glycerate 2-kinase
      K00865 glxK, garK; glycerate 2-kinase [EC:2.7.1.165]
      K11529 gck, gckA, GLYCTK; glycerate 2-kinase [EC:2.7.1.165]
    2.7.1.166 3-deoxy-D-manno-octulosonic acid kinase
      K11211 kdkA; 3-deoxy-D-manno-octulosonic acid kinase [EC:2.7.1.166]
    2.7.1.167 D-glycero-beta-D-manno-heptose-7-phosphate kinase
      K03272 gmhC, hldE, waaE, rfaE; D-beta-D-heptose 7-phosphate kinase / D-beta-D-heptose 1-phosphate adenosyltransferase [EC:2.7.1.167 2.7.7.70]
      K21344 rfaE1; D-glycero-beta-D-manno-heptose-7-phosphate kinase [EC:2.7.1.167]
    2.7.1.168 D-glycero-alpha-D-manno-heptose-7-phosphate kinase
      K07031 hddA; D-glycero-alpha-D-manno-heptose-7-phosphate kinase [EC:2.7.1.168]
    2.7.1.169 pantoate kinase
      K06982 pok; pantoate kinase [EC:2.7.1.169]
    2.7.1.170 anhydro-N-acetylmuramic acid kinase
      K09001 anmK; anhydro-N-acetylmuramic acid kinase [EC:2.7.1.170]
    2.7.1.171 protein-fructosamine 3-kinase
      K15522 FN3K; protein-fructosamine 3-kinase [EC:2.7.1.171]
    2.7.1.172 protein-ribulosamine 3-kinase
      K15523 FN3KRP; protein-ribulosamine 3-kinase [EC:2.7.1.172]
    2.7.1.173 nicotinate riboside kinase
      K10524 NRK1_2; nicotinamide/nicotinate riboside kinase [EC:2.7.1.22 2.7.1.173]
    2.7.1.174 diacylglycerol kinase (CTP)
      K16368 DGK1; diacylglycerol kinase (CTP) [EC:2.7.1.174]
    2.7.1.175 maltokinase
      K16146 pep2; maltokinase [EC:2.7.1.175]
    2.7.1.176 UDP-N-acetylglucosamine kinase
      K16214 pezT; UDP-N-acetylglucosamine kinase [EC:2.7.1.176]
    2.7.1.177 L-threonine kinase
      K16651 pduX; L-threonine kinase [EC:2.7.1.177]
    2.7.1.178 2-dehydro-3-deoxyglucono/galactono-kinase
      K18126 sskdgK; 2-dehydro-3-deoxyglucono/galactono-kinase [EC:2.7.1.178]
      K28886 kdgK1_2; 2-dehydro-3-deoxyglucono/galactono-kinase [EC:2.7.1.178 2.7.1.58]
    2.7.1.179 kanosamine kinase
      K16018 rifN, asm22; kanosamine 6-kinase [EC:2.7.1.179]
    2.7.1.180 FAD:protein FMN transferase
      K03734 apbE; FAD:protein FMN transferase [EC:2.7.1.180]
    2.7.1.181 polymannosyl GlcNAc-diphospho-ditrans,octacis-undecaprenol kinase
      K18827 wbdD; O-antigen chain-terminating bifunctional methyltransferase/kinase [EC:2.1.1.- 2.1.1.294 2.7.1.181]
    2.7.1.182 phytol kinase
      K18678 VTE5; phytol kinase [EC:2.7.1.182]
    2.7.1.183 glycoprotein-mannosyl O6-kinase
      K17547 SGK196; glycoprotein-mannosyl O6-kinase [EC:2.7.1.183]
    2.7.1.184 sulfofructose kinase
      K18478 yihV; sulfofructose kinase [EC:2.7.1.184]
    2.7.1.185 mevalonate 3-kinase
      K18689 E2.7.1.185; mevalonate-3-kinase [EC:2.7.1.185]
    2.7.1.186 mevalonate-3-phosphate 5-kinase
      K18690 E2.7.1.186; mevalonate-3-phosphate-5-kinase [EC:2.7.1.186]
    2.7.1.187 acarbose 7IV-phosphotransferase
      K19978 acbK; acarbose 7IV-phosphotransferase [EC:2.7.1.187]
    2.7.1.188 2-epi-5-epi-valiolone 7-kinase
      K19979 acbM; 2-epi-5-epi-valiolone 7-kinase [EC:2.7.1.188]
    2.7.1.189 autoinducer-2 kinase
      K11216 lsrK; autoinducer-2 kinase [EC:2.7.1.189]
    2.7.1.190 aminoglycoside 2''-phosphotransferase
      K17910 aphD; aminoglycoside 2''-phosphotransferase [EC:2.7.1.190]
      K19883 aacA-aphD; bifunctional aminoglycoside 6'-N-acetyltransferase / aminoglycoside 2''-phosphotransferase [EC:2.3.1.82 2.7.1.190]
    2.7.1.191 protein-Npi-phosphohistidine---D-mannose phosphotransferase
      K02793 manXa; mannose PTS system EIIA component [EC:2.7.1.191]
      K02794 manX; mannose PTS system EIIAB component [EC:2.7.1.191]
      K25814 manP; mannose PTS system EIIBCA component [EC:2.7.1.191]
    2.7.1.192 protein-Npi-phosphohistidine---N-acetylmuramate phosphotransferase
      K11192 murP; N-acetylmuramic acid PTS system EIICB component [EC:2.7.1.192]
    2.7.1.193 protein-Npi-phosphohistidine---N-acetyl-D-glucosamine phosphotransferase
      K02803 nagEb; N-acetylglucosamine PTS system EIIB component [EC:2.7.1.193]
      K02804 nagE; N-acetylglucosamine PTS system EIICBA or EIICB component [EC:2.7.1.193]
    2.7.1.194 protein-Npi-phosphohistidine---L-ascorbate phosphotransferase
      K02821 ulaC, sgaA; ascorbate PTS system EIIA or EIIAB component [EC:2.7.1.194]
      K02822 ulaB, sgaB; ascorbate PTS system EIIB component [EC:2.7.1.194]
    2.7.1.195 protein-Npi-phosphohistidine---2-O-alpha-mannosyl-D-glycerate phosphotransferase
      K11200 mngA, hrsA; 2-O-A-mannosyl-D-glycerate PTS system EIIABC component [EC:2.7.1.195]
    2.7.1.196 protein-Npi-phosphohistidine---N,N'-diacetylchitobiose phosphotransferase
      K02759 celC, chbA; cellobiose PTS system EIIA component [EC:2.7.1.196 2.7.1.205]
      K02760 celA, chbB; cellobiose PTS system EIIB component [EC:2.7.1.196 2.7.1.205]
    2.7.1.197 protein-Npi-phosphohistidine---D-mannitol phosphotransferase
      K02798 cmtB; mannitol PTS system EIIA component [EC:2.7.1.197]
      K02800 mtlA, cmtA; mannitol PTS system EIICBA or EIICB component [EC:2.7.1.197]
    2.7.1.198 protein-Npi-phosphohistidine---D-sorbitol phosphotransferase
      K02781 srlB; glucitol/sorbitol PTS system EIIA component [EC:2.7.1.198]
      K02782 srlE; glucitol/sorbitol PTS system EIIB component [EC:2.7.1.198]
    2.7.1.199 protein-Npi-phosphohistidine---D-glucose phosphotransferase
      K02778 ptsGb; glucose PTS system EIIB component [EC:2.7.1.199]
      K02779 ptsG; glucose PTS system EIICB or EIICBA component [EC:2.7.1.199]
      K02791 malX; maltose/glucose PTS system EIICB component [EC:2.7.1.199 2.7.1.208]
      K20118 ptsG, glcA, glcB; glucose PTS system EIICBA or EIICB component [EC:2.7.1.199]
    2.7.1.200 protein-Npi-phosphohistidine---galactitol phosphotransferase
      K02773 gatA, sgcA; galactitol PTS system EIIA component [EC:2.7.1.200]
      K02774 gatB, sgcB; galactitol PTS system EIIB component [EC:2.7.1.200]
    2.7.1.201 protein-Npi-phosphohistidine---trehalose phosphotransferase
      K02819 treB, treP; trehalose PTS system EIIBC or EIIBCA component [EC:2.7.1.201]
    2.7.1.202 protein-Npi-phosphohistidine---D-fructose phosphotransferase
      K02768 fruB; fructose PTS system EIIA component [EC:2.7.1.202]
      K02769 fruAb; fructose PTS system EIIB component [EC:2.7.1.202]
      K02770 fruA; fructose PTS system EIIBC or EIIC component [EC:2.7.1.202]
      K11183 fruB, fpr; multiphosphoryl transfer protein [EC:2.7.1.202]
      K11194 levD; fructose PTS system EIIA component [EC:2.7.1.202]
      K11195 levE; fructose PTS system EIIB component [EC:2.7.1.202]
      K23993 fruB; multiphosphoryl transfer protein [EC:2.7.3.9 2.7.1.202]
    2.7.1.203 protein-Npi-phosphohistidine---D-glucosaminate phosphotransferase
      K17464 dgaA; D-glucosaminate PTS system EIIA component [EC:2.7.1.203]
      K17465 dgaB; D-glucosaminate PTS system EIIB component [EC:2.7.1.203]
    2.7.1.204 protein-Npi-phosphohistidine---D-galactose phosphotransferase
      K20112 gatA; galactose PTS system EIIA component [EC:2.7.1.204]
      K20113 gatB; galactose PTS system EIIB component [EC:2.7.1.204]
    2.7.1.205 protein-Npi-phosphohistidine---cellobiose phosphotransferase
      K02759 celC, chbA; cellobiose PTS system EIIA component [EC:2.7.1.196 2.7.1.205]
      K02760 celA, chbB; cellobiose PTS system EIIB component [EC:2.7.1.196 2.7.1.205]
    2.7.1.206 protein-Npi-phosphohistidine---L-sorbose phosphotransferase
      K02812 sorF, sorA; sorbose PTS system EIIA component [EC:2.7.1.206]
      K02813 sorB; sorbose PTS system EIIB component [EC:2.7.1.206]
    2.7.1.207 protein-Npi-phosphohistidine---lactose phosphotransferase
      K02786 lacF; lactose PTS system EIIA component [EC:2.7.1.207]
      K02788 lacE; lactose PTS system EIICB component [EC:2.7.1.207]
    2.7.1.208 protein-Npi-phosphohistidine---maltose phosphotransferase
      K02750 glvC, malP, aglA; alpha-glucoside PTS system EIICB component [EC:2.7.1.208 2.7.1.-]
      K02791 malX; maltose/glucose PTS system EIICB component [EC:2.7.1.199 2.7.1.208]
      K20108 malT; maltose PTS system EIICB or EIICBA component [EC:2.7.1.208]
    2.7.1.209 L-erythrulose 1-kinase
      K20901 lerK; L-erythrulose 1-kinase [EC:2.7.1.209]
    2.7.1.210 D-erythrulose 4-kinase
      K20902 derK; D-erythrulose 4-kinase [EC:2.7.1.210]
    2.7.1.211 protein-Npi-phosphohistidine---sucrose phosphotransferase
      K02810 scrA, sacP, sacX, ptsS; sucrose PTS system EIIBCA or EIIBC component [EC:2.7.1.211]
    2.7.1.212 alpha-D-ribose-1-phosphate 5-kinase (ADP)
      K21056 E2.7.1.212; alpha-D-ribose-1-phosphate 5-kinase (ADP) [EC:2.7.1.212]
    2.7.1.213 cytidine kinase
      K21057 E2.7.1.213; cytidine kinase [EC:2.7.1.213]
      K22026 K22026; nucleoside kinase [EC:2.7.1.73 2.7.1.213 2.7.1.-]
    2.7.1.214 C7-cyclitol 7-kinase
      K20433 valC; C7-cyclitol 7-kinase [EC:2.7.1.214]
    2.7.1.215 erythritol kinase (D-erythritol 1-phosphate-forming)
      K00862 eryA; erythritol kinase (D-erythritol 1-phosphate-forming) [EC:2.7.1.215]
    2.7.1.216 farnesol kinase
      K15892 FOLK; farnesol kinase [EC:2.7.1.216]
    2.7.1.217 3-dehydrotetronate 4-kinase
      K21948 otnK; 3-dehydrotetronate 4-kinase [EC:2.7.1.217]
    2.7.1.218 fructoselysine 6-kinase
      K10710 frlD; fructoselysine 6-kinase [EC:2.7.1.218]
    2.7.1.219 D-threonate 4-kinase
      K22129 dtnK, denK; D-threonate/D-erythronate kinase [EC:2.7.1.219 2.7.1.220]
    2.7.1.220 D-erythronate 4-kinase
      K22129 dtnK, denK; D-threonate/D-erythronate kinase [EC:2.7.1.219 2.7.1.220]
    2.7.1.221 N-acetylmuramate 1-kinase
      K07102 amgK; N-acetylmuramate 1-kinase [EC:2.7.1.221]
    2.7.1.222 4-hydroxytryptamine kinase
      K22435 PSIK; 4-hydroxytryptamine kinase [EC:2.7.1.222]
    2.7.1.223 aminoimidazole riboside kinase
      K23147 E2.7.1.223; aminoimidazole riboside kinase [EC:2.7.1.223]
    2.7.1.224 cytidine diphosphoramidate kinase
      K23148 E2.7.1.224; cytidine diphosphoramidate kinase [EC:2.7.1.224]
    2.7.1.225 L-serine kinase (ATP)
      K23371 sbnI; L-serine kinase (ATP) / ParB family transcriptional regulator, heme-responsive regulator [EC:2.7.1.225]
    2.7.1.226 L-serine kinase (ADP)
      K23370 serK; L-serine kinase (ADP) [EC:2.7.1.226]
    2.7.1.227 inositol phosphorylceramide synthase
      K22723 AUR1; inositol phosphorylceramide synthase catalytic subunit [EC:2.7.1.227]
    2.7.1.228 mannosyl-inositol-phosphoceramide inositolphosphotransferase
      K22725 IPT1; mannosyl-inositol-phosphoceramide inositolphosphotransferase [EC:2.7.1.228]
    2.7.1.229 deoxyribokinase
      K28747 deoK; deoxyribokinase [EC:2.7.1.229]
    2.7.1.230 amicoumacin kinase
      K23983 amiN; amicoumacin kinase [EC:2.7.1.230]
    2.7.1.231 3-oxoisoapionate kinase
      K23247 oiaK; 3-oxoisoapionate kinase [EC:2.7.1.231]
    2.7.1.232 levoglucosan kinase
      K25043 LGK; levoglucosan kinase [EC:2.7.1.232]
    2.7.1.233 apulose kinase
      K25231 aplK; apulose kinase [EC:2.7.1.233]
    2.7.1.234 D-tagatose-1-phosphate kinase
      K25602 tagK; D-tagatose-1-phosphate kinase [EC:2.7.1.234]
    2.7.1.235 lipopolysaccharide core heptose(I) kinase
      K02848 waaP, rfaP; lipopolysaccharide core heptose(I) kinase [EC:2.7.1.235]
    2.7.1.236 NAD+ 3'-kinase
      K25765 avrRxo1; NAD+ 3'-kinase [EC:2.7.1.236]
    2.7.1.237 GTP-dependent dephospho-CoA kinase
      K09735 dpck; GTP-dependent dephospho-CoA kinase [EC:2.7.1.237]
    2.7.1.238 phenol phosphorylase
      K25936 ppsA; phenol phosphorylase subunit alpha [EC:2.7.1.238]
      K25937 ppsB; phenol phosphorylase subunit beta [EC:2.7.1.238]
      K25938 ppsC; phenol phosphorylase subunit delta gamma [EC:2.7.1.238]
    2.7.1.239 alpha-D-ribose-1-phosphate 5-kinase (ATP)
      K26208 E2.7.1.239; alpha-D-ribose-1-phosphate 5-kinase (ATP) [EC:2.7.1.239]
  2.7.2 Phosphotransferases with a carboxy group as acceptor
    2.7.2.1 acetate kinase
      K00925 ackA; acetate kinase [EC:2.7.2.1]
    2.7.2.2 carbamate kinase
      K00926 arcC; carbamate kinase [EC:2.7.2.2]
    2.7.2.3 phosphoglycerate kinase
      K00927 PGK, pgk; phosphoglycerate kinase [EC:2.7.2.3]
    2.7.2.4 aspartate kinase
      K00928 lysC; aspartate kinase [EC:2.7.2.4]
      K12524 thrA; bifunctional aspartokinase / homoserine dehydrogenase 1 [EC:2.7.2.4 1.1.1.3]
      K12525 metL; bifunctional aspartokinase / homoserine dehydrogenase 2 [EC:2.7.2.4 1.1.1.3]
      K12526 lysAC; bifunctional diaminopimelate decarboxylase / aspartate kinase [EC:4.1.1.20 2.7.2.4]
    2.7.2.6 formate kinase
    2.7.2.7 butyrate kinase
      K00929 buk; butyrate kinase [EC:2.7.2.7]
    2.7.2.8 acetylglutamate kinase
      K00930 argB; acetylglutamate kinase [EC:2.7.2.8]
      K12659 ARG56; N-acetyl-gamma-glutamyl-phosphate reductase / acetylglutamate kinase [EC:1.2.1.38 2.7.2.8]
      K22478 K22478; bifunctional N-acetylglutamate synthase/kinase [EC:2.3.1.1 2.7.2.8]
    2.7.2.10 phosphoglycerate kinase (GTP)
    2.7.2.11 glutamate 5-kinase
